A KEGG ortholog group

## Reactions catalysed
- 3,6,8-Trihydroxy-2-naphthoate + Reduced acceptor + Oxygen <=> 3,6,7,8-Tetrahydroxy-2-naphthoate + Acceptor + H2O (R11387)

## Pathways
- Biosynthesis of enediyne antibiotics (map01059)
- Metabolic pathways (map01100)
- Biosynthesis of secondary metabolites (map01110)

## Modules
- Kedarcidin 2-hydroxynaphthoate moiety biosynthesis, malonyl-CoA => 3,6,8-trihydroxy-2-naphthoate => 3-hydroxy-7,8-dimethoxy-6-isopropoxy-2-naphthoyl-CoA (M00831)

## Functional classification
- KEGG Orthology (KO) > Brite Hierarchies > Protein families: metabolism > Polyketide biosynthesis proteins
- Polyketide biosynthesis proteins > Polyketide tailoring proteins > Oxygenase

Name of this ortholog: cytochrome P450 monooxygenase
KEGG ortholog K21222
Symbol: kedN3
EC: 1.14.-.-

## Cross-references
- COG: COG2124

## References
- Lohman JR et al. Cloning and sequencing of the kedarcidin biosynthetic gene cluster from Streptoalloteichus sp. ATCC 53650 revealing new insights into biosynthesis of the enediyne family of antitumor antibiotics. Mol Biosyst 9:478-91 (2013) doi:10.1039/c3mb25523a
